OR2W1 (Homo sapiens): relations recorded in Comparative Toxicogenomics Database

OR2W1 is affected by benzo[a]pyrene [PMID 27901495]; copper(II) sulfate [PMID 19549813]; crocidolite asbestos [PMID 17331233]; paracetamol [PMID 22230336]; propanal [PMID 26079696].